Possible Homo sapiens genes, matched automatically to the figure's text: SOD2, POLG, TFAM

Caption: Mitochondrial dysfunction and diabetic retinopathy. Hyperglycemia induces many metabolic abnormalities, including activation of the polyol pathway and protein kinase C and advanced glycation formation, and also activates cytosolic Nox2. These abnormalities lead to increased ROS, and increased ROS, in turn, fuel in the metabolic abnormalities. High glucose also auto-oxidizes, further increasing ROS levels. ROS activate MMP-9 and inhibit antioxidant enzyme Sod2, and while activated MMP-9 damages the mitochondria, inactivated Sod2 impairs scavenging of mitochondrial free radicals produced. The activity of complex III (of ETC) is decreased, further increasing ROS levels. mtDNA is oxidatively modified, mismatches are increased and mismatch repair enzyme Mlh1 is compromised, and the transcription of mtDNA is impaired, further contributing to free radical accumulation. The vicious cycle of free radicals continues to self-perpetuate. The damaged mitochondria increase cytochrome c leakage in the cytosol and activate the apoptotic machinery, resulting in the formation of acellular capillaries and pericyte ghosts, the early histopathological lesions of diabetic retinopathy.
Paper: Mitochondrial Stability in Diabetic Retinopathy: Lessons Learned From Epigenetics. Renu A. Kowluru. Diabetes. 2019 Feb;68(2):241-247. PMC6341304, F1
Pathway figure: Mitochondrial dysfunction and diabetic retinopathy
